# phosphate acetyltransferase
KEGG ortholog K13788
Symbol: pta
EC: 2.3.1.8

## Reactions catalysed
- Acetyl-CoA + Orthophosphate <=> CoA + Acetyl phosphate (R00230)
- Propanoyl-CoA + Orthophosphate <=> Propanoyl phosphate + CoA (R00921)

## Pathways
- Taurine and hypotaurine metabolism (map00430)
- Pyruvate metabolism (map00620)
- Propanoate metabolism (map00640)
- Methane metabolism (map00680)
- Carbon fixation pathways in prokaryotes (map00720)
- Metabolic pathways (map01100)
- Microbial metabolism in diverse environments (map01120)
- Carbon metabolism (map01200)

## Modules
- Phosphate acetyltransferase-acetate kinase pathway, acetyl-CoA => acetate (M00579)

## Functional classification
- Enzymes > 2. Transferases > 2.3  Acyltransferases > 2.3.1  Transferring groups other than aminoacyl groups > 2.3.1.8  phosphate acetyltransferase

## Genes in model organisms
- Escherichia coli K-12 MG1655: pta
- Mycobacterium tuberculosis H37Rv: pta
- Pseudomonas aeruginosa PAO1: pta
- Synechocystis sp. PCC 6803: pta

## Cross-references
- COG: COG0280 COG0857
- GO: 0008959

## References
- Castano-Cerezo S et al. An insight into the role of phosphotransacetylase (pta) and the acetate/acetyl-CoA node in Escherichia coli. Microb Cell Fact 8:54 (2009) doi:10.1186/1475-2859-8-54
- Kakuda H et al. Identification and characterization of the ackA (acetate kinase A)-pta (phosphotransacetylase) operon and complementation analysis of acetate  utilization by an ackA-pta deletion mutant of Escherichia coli. J Biochem 116:916-22 (1994) PMID:7883769
